A biochemical reaction

Equation
ADP-glucose + sn-Glycerol 3-phosphate <=> 2-(alpha-D-Glucosyl)-sn-glycerol 3-phosphate + ADP

Compounds
  ADP (C00008, C10H15N5O10P2)
  sn-Glycerol 3-phosphate (C00093, C3H9O6P)
  ADP-glucose (C00498, C16H25N5O15P2)
  2-(alpha-D-Glucosyl)-sn-glycerol 3-phosphate (C10517, C9H19O11P)

Substrate-product pairs
  ADP / ADP-glucose (RC00005)
  sn-Glycerol 3-phosphate / 2-(alpha-D-Glucosyl)-sn-glycerol 3-phosphate (RC00397)

Name of this reaction: ADP-alpha-D-glucose:sn-glycerol-3-phosphate 2-alpha-D-glucopyranosyltransferase
KEGG reaction R05328

Enzymes
  glucosylglycerol-phosphate synthase (EC 2.4.1.213)

Cross-references
  RHEA: 12884
